# N-Nitroso-N-methylurethane
KEGG compound C19301

## Properties
* Formula: C4H8N2O3
* Exact mass: 132.0535
* Mol weight: 132.1179

## Cross-references
* CAS: 615-53-2
* PubChem: 124489973
* ChEBI: 82373
